Proposed anti-inflammatory pathways based on reviewed nutritional interventions
Efficacy of Nutritional Interventions on Inflammatory Markers in Haemodialysis Patients: A Systematic Review and Limited Meta-Analysis. Ban-Hock Khor, et al. Nutrients. 2018 Apr;10(4):397. PMC5946182, F4

Proposed anti-inflammatory pathways based on reviewed nutritional interventions. Note: NF-κB is involved in the regulation of inflammatory response []. Polyphenols [], omega-3 fatty acids, TP [], vitamin C [], alpha-lipoic aicids [], and selenium [] inhibit activation of NF-κB by scavenging the ROS. PPAR, a transcription factor that inhibits activation of NF-κB, is upregulated by TP, EPA, and DHA [,]. TT suppresses NF-κB gene expression directly []. Selenium promotes utilization of AA by COX-1 to generate 15d-PGJ2, an anti-inflammatory prostaglandin that inhibits NF-κB []. AA is metabolised by COX-2 to produce pro-inflammatory eicosanoids (PGs and Ts). EPA and DHA compete with AA for the substrate in the lipoxygenase and cyclooxygenase pathway to generate less pro-inflammatory substrates []. Polyphenols, TP, and TT inhibit the activity of COX-2 [,]. Fibres or probiotics stimulate the growth of saccharolytic bacteria and reduce the production of uremic toxins in the gut []. In addition, fermentation of soluble fibre produces SCFA, which inhibit the activities of NF-κB []. Abbreviations: 15d-PGJ2, 15-deoxy-Δ12,14-prostaglandin J2; AA, arachidonic acid; ALA, alpha-linolenic acid; CRP, C-reactive protein; COX, cyclooxygenase; EPA, eicosapentaenoic acid; DHA, docosahexaenoic acid; IL-6, interleukin 6; IS, indoxyl sulphate; NF-κB, nuclear factor kappa B; PJ, pomegranate juice; PGs, prostaglandins; PPAR, peroxisome proliferators active receptors; ROS, reactive oxygen species; SCFA, short chain fatty acids; TT, tocotrienols; Ts, thromboxanes; TNF-α, tumor necrosis factor alpha; TP, tocopherols. Footnote: ↓, reduce; ↑, increase.

Candidate Homo sapiens genes, from OCR of the figure and alias matching: MT-CO1, IL6, CRP
